Curated chemical-gene interactions, Comparative Toxicogenomics Database
Organism: Rattus norvegicus

The compound affects the expression of protein:
- Atp2a2, Pln (PMID 18088389)
- Slc2a1, Slc2a4 (PMID 21183729)

The compound affects the expression of mRNA:
- Atp2a2, Pln (PMID 18088389)

The compound binds to protein:
- Htr2a (PMID 8937629)

The compound metabolite binds to protein:
- Htr2a (PMID 8937629)

Interactions in context:
- the compound inhibits the reaction [Iodocyanopindolol binds to HTR1B protein] (PMID 8937629)
- the compound metabolite inhibits the reaction [Iodocyanopindolol binds to HTR1B protein] (PMID 8937629)
- the compound inhibits the reaction [Oxygen deficiency results in increased expression of MMP13 mRNA] (PMID 25931318)
- the compound promotes the reaction [Oxygen deficiency results in increased expression of NOS3 protein] (PMID 25931318)
- the compound inhibits the reaction [Serotonin results in increased expression of PTGS2 mRNA] (PMID 21262218)
- the compound inhibits the reaction [Serotonin results in increased expression of PTGS2 protein] (PMID 21262218)

Effects on cell and tissue processes:
- the compound inhibits the reaction [Serotonin inhibits the reaction [Blood Glucose results in increased positive regulation of insulin secretion involved in cellular response to glucose stimulus]], in Pancreas (PMID 21183729)
- the compound inhibits the reaction [Dietary Fats results in increased positive regulation of triglyceride biosynthetic process], in Liver (PMID 27133527)
- the compound inhibits the reaction [Serotonin results in increased positive regulation of triglyceride biosynthetic process], in Liver (PMID 27133527)

Compound: sarpogrelate (MeSH C064294)
